Regulon: UxuR3 regulon
Organism: Variovorax paradoxus S110
Source: RegPrecise 3
Regulator type: Transcription factor
Size: 9 genes in 1 operons
Method: comparative genomics reconstruction; positions are relative to the first gene's start codon
Biological process: Glucuronate utilization
Regulator family: GntR/Others
Regulator locus tag: Vapar_2876
Regulog: UxuR3 - Comamonadaceae

Regulated operons:
Operon uxuR3-Aave_2470-COG0834-COG1063-COG0765-COG0765-2-COG1126-Bpro_3978-uxuA
  Sites: CTAGTGGTAAACCACTAT at -69 (score 5); TAATTGGTATGCCACGCA at -46 (score 4.8)
  uxuR3 (Vapar_2876): Predicted transcriptional regulator for glucuronate utilization, GntR family
  Aave_2470 (Vapar_2877): Cyclohexadienyl dehydratase (EC 4.2.1.51)(EC 4.2.1.91) # Periplasmic precursor
  COG0834 (Vapar_2878): ABC-type amino acid transport/signal transduction systems, periplasmic component/domain
  COG1063 (Vapar_2879): Zn-dependent dehydrogenase
  COG0765 (Vapar_2880): ABC-type amino acid transport system, permease component
  COG0765-2 (Vapar_2881): ABC-type amino acid transport system, permease component
  COG1126 (Vapar_2882): ABC-type polar amino acid transport system, ATPase component
  Bpro_3978 (Vapar_2883): Mandelate racemase/muconate lactonizing enzyme, C-terminal domain protein
  uxuA (Vapar_2884): D-mannonate oxidoreductase (EC 1.1.1.57)
